2-Dehydro-D-glucono-1,5-lactone (cpd03860) in ModelSEED biochemistry

formula C6H8O6, charge 0, mass 176.0; SMILES O=C1O[C@H](CO)[C@@H](O)[C@H](O)C1=O; InChIKey JOGPHXUZRSLSAS-JJYYJPOSSA-N

KEGG C06440

Formed in:
- H+ + 2-Dehydro-D-gluconate <=> H2O + 2-Dehydro-D-glucono-1,5-lactone (rxn01922)
- O2 + 2-Dehydro-D-glucose => H2O2 + 2-Dehydro-D-glucono-1,5-lactone (rxn02841, EC 1.1.3.-)